Phosphates
Homo sapiens, Comparative Toxicogenomics Database, MeSH D010710

Phosphates results in increased expression of mRNA:
- FGF23, PHEX (PMID 15542045)
- SLC20A1, SLC20A2 (PMID 23308213)
- BMP2 (PMID 31843813)
- DMP1 (PMID 20185895)
- MKNK1 (PMID 16763222)

Phosphates results in decreased expression of mRNA:
- AKT1 (PMID 23308213)
- GAS6 (PMID 20048160)

Phosphates affects the localization of protein:
- CYCS (PMID 23308213)
- MKNK1 (PMID 16763222)

Phosphates results in increased expression of protein:
- FGF23, PTH (PMID 18256372)

Phosphates results in decreased phosphorylation of protein:
- AKT1 (PMID 20048160)

Phosphates affects the expression of protein:
- FGF23 (PMID 15086938)

Phosphates results in decreased expression of protein:
- GAS6 (PMID 20048160)

Phosphates results in decreased activity of protein:
- STS (PMID 6874424)

Interactions in context:
- 2-(4-morpholinyl)-8-phenyl-4H-1-benzopyran-4-one inhibits the reaction [Phosphates results in increased phosphorylation of AKT1 protein] (PMID 16763222)
- AKT1 protein affects the reaction [Phosphates results in increased expression of MKNK1 mRNA] (PMID 16763222)
- AKT1 protein affects the reaction [Phosphates results in increased phosphorylation of MAPK1 protein] (PMID 16763222)
- AKT1 protein affects the reaction [Phosphates results in increased phosphorylation of MAPK3 protein] (PMID 16763222)
- AKT1 protein affects the susceptibility to Phosphates (PMID 23308213)
- Flutamide inhibits the reaction [Testosterone inhibits the reaction [Phosphates results in decreased phosphorylation of AKT1 protein]] (PMID 20048160)
- Foscarnet inhibits the reaction [Phosphates results in decreased expression of AKT1 mRNA] (PMID 23308213)
- Phosphates results in increased phosphorylation of and results in increased activity of AKT1 protein (PMID 16763222)
- SLC20A1 protein affects the reaction [Phosphates results in decreased expression of AKT1 mRNA] (PMID 23308213)
- Testosterone inhibits the reaction [Phosphates results in decreased phosphorylation of AKT1 protein] (PMID 20048160)
- ALB protein inhibits the reaction [[Iron co-treated with Phosphates] results in increased abundance of Malondialdehyde] (PMID 16027354)
- [ALPL protein results in increased hydrolysis of beta-glycerophosphoric acid] which results in increased abundance of Phosphates (PMID 18500657)
- Coumestrol inhibits the reaction [menatetrenone promotes the reaction [Phosphates results in increased expression of BMP2 mRNA]] (PMID 31843813)
- Coumestrol inhibits the reaction [Phosphates promotes the reaction [menatetrenone results in increased expression of BMP2 mRNA]] (PMID 31843813)
- Ketoconazole inhibits the reaction [menatetrenone promotes the reaction [Phosphates results in increased expression of BMP2 mRNA]] (PMID 31843813)
- Ketoconazole inhibits the reaction [Phosphates promotes the reaction [menatetrenone results in increased expression of BMP2 mRNA]] (PMID 31843813)
- menatetrenone promotes the reaction [Phosphates results in increased expression of BMP2 mRNA] (PMID 31843813)
- Phosphates promotes the reaction [menatetrenone results in increased expression of BMP2 mRNA] (PMID 31843813)
- CXCL8 protein promotes the reaction [SLC20A1 protein results in increased uptake of Phosphates] (PMID 15641067)
- CXCR1 protein promotes the reaction [CXCL8 protein promotes the reaction [SLC20A1 protein results in increased uptake of Phosphates]] (PMID 15641067)
- Foscarnet inhibits the reaction [Phosphates results in increased expression of DMP1 mRNA] (PMID 20185895)
- Phosphates results in increased phosphorylation of and results in increased activity of EIF4EBP1 protein (PMID 16763222)
- 2-(2-amino-3-methoxyphenyl)-4H-1-benzopyran-4-one inhibits the reaction [FGF23 protein results in decreased uptake of Phosphates] (PMID 27432882)
- 2-cyclopentyl-4-(5-phenyl-1H-pyrrolo(2,3-b)pyridin-3-yl)-benzoic acid inhibits the reaction [FGF23 protein results in decreased uptake of Phosphates] (PMID 27432882)
- FGF23 protein affects the abundance of and affects the metabolism of Phosphates (PMID 16369891)
- FGF23 protein affects the abundance of Phosphates (PMID 14988389, 15613425, 15827108)
- FGF23 protein affects the metabolism of Phosphates (PMID 15284207, 15961556)
- FGF23 protein affects the transport of and affects the abundance of Phosphates (PMID 15995295)
- FGF23 protein mutant form results in decreased uptake of Phosphates (PMID 11409890)
- FGF23 protein results in decreased uptake of Phosphates (PMID 11409890, 27432882)
- FGFR1 protein alternative form promotes the reaction [FGF23 protein results in decreased uptake of Phosphates] (PMID 27432882)
- KL protein affects the reaction [FGF23 protein affects the abundance of Phosphates] (PMID 17710231)
- KL protein promotes the reaction [FGF23 protein results in decreased uptake of Phosphates] (PMID 27432882)
- NHERF1 protein promotes the reaction [FGF23 protein results in decreased uptake of Phosphates] (PMID 27432882)
- sodium chlorate inhibits the reaction [FGF23 protein results in decreased uptake of Phosphates] (PMID 27432882)
- Flutamide inhibits the reaction [Testosterone inhibits the reaction [Phosphates results in decreased expression of GAS6 mRNA]] (PMID 20048160)
- Flutamide inhibits the reaction [Testosterone inhibits the reaction [Phosphates results in decreased expression of GAS6 protein]] (PMID 20048160)
- Phosphates promotes the reaction [Dactinomycin results in increased degradation of GAS6 mRNA] (PMID 20048160)
- Testosterone inhibits the reaction [Phosphates results in decreased expression of GAS6 mRNA] (PMID 20048160)
- Testosterone inhibits the reaction [Phosphates results in decreased expression of GAS6 protein] (PMID 20048160)
- Phosphates results in increased phosphorylation of and results in increased activity of MAP2K1 protein (PMID 16763222)
- Phosphates results in increased phosphorylation of and results in increased activity of MAP2K2 protein (PMID 16763222)
- 2-(2-amino-3-methoxyphenyl)-4H-1-benzopyran-4-one inhibits the reaction [Phosphates results in increased phosphorylation of MAPK1 protein] (PMID 16763222)
- Phosphates results in increased phosphorylation of and results in increased activity of MAPK1 protein (PMID 16763222)
- 2-(2-amino-3-methoxyphenyl)-4H-1-benzopyran-4-one inhibits the reaction [Phosphates results in increased phosphorylation of MAPK3 protein] (PMID 16763222)
- Phosphates results in increased phosphorylation of and results in increased activity of MAPK3 protein (PMID 16763222)
- MEPE protein affects the metabolism of Phosphates (PMID 15292364)
- NHERF1 protein promotes the reaction [PTH protein results in decreased uptake of Phosphates] (PMID 27432882)
- PHEX protein affects the abundance of Phosphates (PMID 16011465)
- 2-(2-amino-3-methoxyphenyl)-4H-1-benzopyran-4-one inhibits the reaction [PTH protein results in decreased uptake of Phosphates] (PMID 27432882)
- bisindolylmaleimide I inhibits the reaction [PTH protein results in decreased uptake of Phosphates] (PMID 27432882)
- N-(2-(4-bromocinnamylamino)ethyl)-5-isoquinolinesulfonamide inhibits the reaction [PTH protein results in decreased uptake of Phosphates] (PMID 27432882)
- PTH protein results in decreased uptake of Phosphates (PMID 27432882)
- 2-(4-morpholinyl)-8-phenyl-4H-1-benzopyran-4-one inhibits the reaction [Phosphates results in increased phosphorylation of RAF1 protein] (PMID 16763222)
- Phosphates results in increased phosphorylation of and results in increased activity of RAF1 protein (PMID 16763222)
- SLC17A7 protein results in increased transport of [Sodium co-treated with Phosphates] (PMID 10962014)
- Arsenates inhibits the reaction [SLC20A1 protein results in increased uptake of Phosphates] (PMID 17494632)
- Foscarnet inhibits the reaction [Phosphates results in increased expression of SLC20A1 mRNA] (PMID 23308213)
- Lithium promotes the reaction [SLC20A1 protein results in increased uptake of Phosphates] (PMID 17494632)
- SLC20A1 protein affects the susceptibility to Phosphates (PMID 23308213)
- SLC20A1 protein results in increased uptake of Phosphates (PMID 15641067, 17494632)
- Sodium promotes the reaction [SLC20A1 protein results in increased uptake of Phosphates] (PMID 17494632)
- Choline promotes the reaction [SLC20A2 protein results in increased uptake of Phosphates] (PMID 17494632)
- Foscarnet inhibits the reaction [Phosphates results in increased expression of SLC20A2 mRNA] (PMID 23308213)
- Lithium promotes the reaction [SLC20A2 protein results in increased uptake of Phosphates] (PMID 17494632)
- SLC20A2 protein results in increased uptake of Phosphates (PMID 17494632)
- Sodium promotes the reaction [SLC20A2 protein results in increased uptake of Phosphates] (PMID 17494632)
- SLC34A3 protein affects the transport of [Phosphates co-treated with Sodium] (PMID 16358215)
- TNF protein results in increased susceptibility to Phosphates (PMID 30963258)
- XPR1 gene mutant form affects the export of Phosphates (PMID 25938945)

Effects on cell and tissue processes:
- Coumestrol inhibits the reaction [menatetrenone promotes the reaction [Phosphates results in increased alkaline phosphatase activity]], in Aortic Valve, Cells, Cultured (PMID 31843813)
- menatetrenone promotes the reaction [Phosphates results in increased alkaline phosphatase activity], in Aortic Valve, Cells, Cultured (PMID 31843813)
- Phosphates results in increased alkaline phosphatase activity, in Aortic Valve, Cells, Cultured (PMID 31843813)
- [SR 12813 results in increased cellular response to inorganic substance] which results in increased susceptibility to Phosphates, in Aortic Valve, Stromal Cells, Cells, Cultured (PMID 30963258)
- [Warfarin results in increased cellular response to inorganic substance] which results in increased susceptibility to Phosphates, in Aortic Valve, Stromal Cells, Cells, Cultured (PMID 30963258)
- Phosphates affects gene expression, in Plasma (PMID 24849681)
- Phosphates results in increased immune response, in Leukocytes (PMID 24849681)
- [Phosphates co-treated with Sodium] results in decreased lithium ion transport, in Erythrocytes (PMID 12672655)
- [[sodium chlorate results in decreased expression of KL protein] which results in decreased positive regulation of fibroblast growth factor receptor signaling pathway] inhibits the reaction [FGF23 protein results in decreased uptake of Phosphates], in Kidney Tubules, Proximal, Epithelial Cells, Cell Line (PMID 27432882)
- Phosphates results in decreased sodium ion export across plasma membrane, in Erythrocytes (PMID 12672655)
